Reaction: (S)-malate:NADP+ oxidoreductase
KEGG reaction R00343

[Equation]
(S)-Malate + NADP+ <=> Oxaloacetate + NADPH + H+

[Compounds]
- NADPH (C00005, C21H30N7O17P3)
- NADP+ (C00006, C21H29N7O17P3)
- Oxaloacetate (C00036, C4H4O5)
- H+ (C00080, H)
- (S)-Malate (C00149, C4H6O5)

[Substrate-product pairs]
- NADPH / NADP+ (RC00001)
- Oxaloacetate / (S)-Malate (RC00031)

[Pathways]
- Pyruvate metabolism (map00620)
- Carbon fixation by Calvin cycle (map00710)
- Metabolic pathways (map01100)
- Microbial metabolism in diverse environments (map01120)
- Carbon metabolism (map01200)

[Modules]
- C4-dicarboxylic acid cycle, NADP - malic enzyme type (M00172)

[Enzymes]
- malate dehydrogenase [NAD(P)+] (EC 1.1.1.299)
- malate dehydrogenase (NADP+) (EC 1.1.1.82)

[Orthologs]
- malate dehydrogenase (NADP+) (K00051): Arabidopsis AT5G58330

[Cross-references]
- RHEA: 10827
